Cpeb2 (MGI:MGI:2442640)
GO-CAM causal activity model. Organism: Mus musculus.

Annotated activities:
- Cpeb2 acts causally upstream of or within negative regulation of translational elongation (input Epas1) [genetic interaction: PMID 22157746]
- Cpeb2 has poly-pyrimidine tract binding [direct assay: PMID 12672660]
- Cpeb2 has protein binding; input Eef2 [physical interaction: PMID 22157746]
- Cpeb2 has protein binding; input Tent2 [physical interaction: PMID 17927953]
Other statements:
- Cpeb2 (located in cytoplasm) [direct assay: PMID 12672660]
- Cpeb2 (located in ribosome) [direct assay: PMID 22157746]